Organism: Homo sapiens
Location: Nucleus; Cytoplasm
General function: Involved in protein homodimerization activity
Specific function: May be involved in calcium-dependent ubiquitination and subsequent proteosomal degradation of target proteins. Probably serves as a molecular bridge in ubiquitin E3 complexes. Participates in the ubiquitin-mediated degradation of beta-catenin (CTNNB1)
Domains: CS (PF04969), SGS (PF05002), Siah-Interact_N (PF09032)

Associated metabolites:
Calcium

References:
PMID 15489334, PMID 16710414, PMID 19608861, PMID 19413330, PMID 17287340, PMID 11389839, PMID 12006993, PMID 12895292, PMID 16085652

Protein: Calcyclin-binding protein (gene CACYBP, UniProt Q9HB71, HMDBP07646, locus 1q24-q25); also called CacyBP, S100A6-binding protein, Siah-interacting protein, hCacyBP